Amantadine NMDA Antagonist Action Pathway (SMP0126484, PW128083)

Organism: Homo sapiens
Category: Drug Action

Description:
Amantadine is a medication used to treat dyskinesia in Parkinson's patients who are recieving levodopa. It is also an antiviral medicine that is used to treat influenza A. The antiarkinsonic effects are not fully understood, but it appears to release dopamine from the nerve endings of brain cells as well as its NMDA receptor antagonistic effects. Amantadine is diffused across the blood-brain barrier after being absorbed from the intestine. It then antagonizes the NMDA receptor on the postsynaptic neurons in the brain which causes those neurons to hyperpolarize and prevents depolarization. The exact antiparkinsonic effects of this are unknown.

Proteins:
Glutamate [NMDA] receptor subunit epsilon-1 (GRIN2A, Q12879); Glutamate [NMDA] receptor subunit 3A (GRIN3A, Q8TCU5); Vesicular glutamate transporter 3 (SLC17A8, Q8NDX2); Voltage-dependent P/Q-type calcium channel subunit alpha-1A (CACNA1A, O00555); Glutaminase kidney isoform, mitochondrial (GLS, O94925); Glutamate [NMDA] receptor subunit epsilon-2 (GRIN2B, Q13224)

Compounds and other labels in the diagram:
Amantadine; Ammonia; Calcium; L-Glutamic acid; L-Glutamine; Water

References:
PMID 29126136, PMID 15800186, PMID 10443547, PMID 21499247, PMID 23933819, PMID 24504326, PMID 25864721, PMID 8406025, PMID 7679115, PMID 9037519, PMID 16625196, PMID 15489334